Protein network encoded by jointly regulated genes
The role of miRNA in colorectal cancer diagnosis: A pilot study. Maša Ždralević, et al. Oncol Lett. 2023 Jun;25(6). PMC10193376, F4

Protein network encoded by jointly regulated genes. Evidenced in red are the proteins involved in the AGE-RAGE signalling pathway (made with the STRING database). Number of nodes: 174; number of edges: 2,206; average node degree: 25.4; avg. local clustering coefficient: 0.602; expected number of edges: 741; PPI enrichment P-value: <1.0×10−16

Automatic matches of the figure's words to Homo sapiens gene names (unchecked): MYO6, MAP3K10, MYLK, TBC1D14, ZNF28, RNF123, S100A1, ZNF254, MMP16, COL10A1, ZNF493, CCDC6, MMP25, EGFR, CFH, ZNF611, ZNF117, VPS18, VPS51, HBP1, MYO10, KLF13, TP53INP1, PTEN, BCL7A, ZNF652, CDC7, E2F2, ZNF561, CDC40, ZNF431
